MNXR175602: hydroxylamine (acceptor) reductase

Reaction: nitrite (MNXM107) + 2 H(+) (MNXM1) + Cytochromes-C-Reduced (MNXM537) = nitric oxide (MNXM1107902) + an oxidized c-type cytochrome (MNXM230) + H2O (WATER)
Mass and charge balanced.
Compounds:
- nitrite (MNXM107; chebi:16301), NO2, charge -1, SMILES O=N[O-]
- H(+) (MNXM1; mnx:PROTON), H, charge 1, SMILES [H+]
- Cytochromes-C-Reduced (MNXM537; seedM:cpd26785), C34H32FeN4O4S2*2, charge -2, SMILES [*]SC(C)C1=C(C)C2=CC3=C(C(C)S[*])C(C)=C4C=C5C(C)=C(CCC(=O)[O-])C6=[N+]5[Fe-2]5(N2C1=CC1=C(C)C(CCC(=O)[O-])=C([CH+]6)N15)N43
- nitric oxide (MNXM1107902; chebi:16480), NO, charge 0, SMILES [N]=O
- an oxidized c-type cytochrome (MNXM230; metacycM:Cytochromes-C-Oxidized), C34H32FeN4O4S2*2, charge -1, SMILES [*]SC(C)C1=C(C)C2=CC3=C(C(C)S[*])C(C)=C4C=C5C(C)=C(CCC(=O)[O-])C6=[N+]5[Fe-]5(N7C(=CC1=[N+]25)C(C)=C(CCC(=O)[O-])C7=C6)N43
- H2O (WATER; mnx:WATER), H2O, charge 0, SMILES [H]O[H]
EC numbers: 1.7.2.1 (nitrite reductase (NO-forming))

The same reaction in each source database:
- ModelSEED rxn20286 (hydroxylamine (acceptor) reductase; NITRITE-REDUCTASE-CYTOCHROME-RXN.c; NO-forming); [nitrite reductase (cytochrome)] [misleading, see comments.]; cd-cytochrome nitrite reductase; cytochrome c-551:O2, NO2+ oxidoreductase; cytochrome cd; cytochrome cd1; methyl viologen-nitrite reductase; nitric-oxide:ferricytochrome-c oxidoreductase; nitrite reductase (NO-forming); nitrite reductase (cytochrome): H2O + NO + Cytochromes-C-Oxidized = H+ + Nitrite + Cytochromes-C-Reduced
